N-3-(R,R)-epoxysuccinamoyl-(S)-2,3-diaminopropanoate (cpd35618) in ModelSEED biochemistry

formula C7H11N3O5, charge 0, mass 217.181; SMILES NC(=O)[C@@H]1O[C@H]1C(=O)NC[C@H]([NH3+])C(=O)[O-]; InChIKey LQRXQGMIBGPNBY-PZGQECOJSA-N

MetaCyc CPD-18319

Formed in:
- H2O + N-3-epoxysuccinamoyl-DAP-DdaD <=> H+ + ACP + N-3-(R,R)-epoxysuccinamoyl-(S)-2,3-diaminopropanoate (rxn46054)
Consumed in:
- ATP + L-Valine + N-3-(R,R)-epoxysuccinamoyl-(S)-2,3-diaminopropanoate <=> ADP + Phosphate + H+ + CB-25-I (rxn43732)